LDHAL6A (lactate dehydrogenase A like 6A)
Homo sapiens, OmniPath curated transcription factor targets

Targets, with the resources that list them (1):
- SETD2 (SET domain containing 2, histone lysine methyltransferase): KEGG
